Protoporphyrin-IX biosynthesis in Escherichia coli (strain K12 / MC4100 / BW2952)

Class: Porphyrin-containing compound metabolism

Sub-pathway: 5-aminolevulinate from L-glutamyl-tRNA(Glu)
Step 1 of 2: Glutamyl-tRNA reductase, gene hemA (BWG_1035), UniProt C4ZTQ1, EC 1.2.1.70
  (S)-4-amino-5-oxopentanoate + tRNA(Glu) + NADP(+) = L-glutamyl-tRNA(Glu) + NADPH + H(+) [RHEA:12344]
  Function: Catalyzes the NADPH-dependent reduction of glutamyl-tRNA(Glu) to glutamate 1-semialdehyde (GSA).
  Evidence for the pathway: by sequence model
Step 2 of 2: Glutamate-1-semialdehyde 2,1-aminomutase, gene hemL (BWG_0147), UniProt C4ZRP7, EC 5.4.3.8
  (S)-4-amino-5-oxopentanoate = 5-aminolevulinate [RHEA:14265]
  Cofactors: pyridoxal 5'-phosphate
  Location: Cytoplasm
  Evidence for the pathway: by sequence model

Sub-pathway: coproporphyrinogen-III from 5-aminolevulinate
Step 2 of 4: Porphobilinogen deaminase, gene hemC (BWG_3484), UniProt C4ZZ69, EC 2.5.1.61
  4 porphobilinogen + H2O = hydroxymethylbilane + 4 NH4(+) [RHEA:13185]
  Cofactors: dipyrromethane
  Function: Tetrapolymerization of the monopyrrole PBG into the hydroxymethylbilane pre-uroporphyrinogen in several discrete steps.
  Evidence for the pathway: by sequence model
Step 4 of 4: Uroporphyrinogen decarboxylase, gene hemE (BWG_3657), UniProt C5A0T8, EC 4.1.1.37
  uroporphyrinogen III + 4 H(+) = coproporphyrinogen III + 4 CO2 [RHEA:19865]
  Location: Cytoplasm
  Function: Catalyzes the decarboxylation of four acetate groups of uroporphyrinogen-III to yield coproporphyrinogen-III.
  Evidence for the pathway: by sequence model

Sub-pathway: protoporphyrinogen-IX from coproporphyrinogen-III (O2 route)
Step 1 of 1: Oxygen-dependent coproporphyrinogen-III oxidase, gene hemF (BWG_2198), UniProt C4ZX09, EC 1.3.3.3
  coproporphyrinogen III + O2 + 2 H(+) = protoporphyrinogen IX + 2 CO2 + 2 H2O [RHEA:18257]
  Cofactors: Mn(2+)
  Location: Cytoplasm
  Function: Involved in the heme biosynthesis. Catalyzes the aerobic oxidative decarboxylation of propionate groups of rings A and B of coproporphyrinogen-III to yield the vinyl groups in protoporphyrinogen-IX.
  Evidence for the pathway: by sequence model
